MNXR176783: RXN-3765.n

Reaction: 2 H(+) (MNXM1) + pseudobaptigenin (MNXM3346) + O2 (MNXM735438) + NADPH (MNXM738702) = NADP(+) (MNXM5) + 2',7-dihydroxy-4',5'-methylenedioxyisoflavone (MNXM6059) + H2O (WATER)
Mass and charge balanced.
EC numbers: 1.14.13.53 (Transferred entry: 1.14.14.89)

The same reaction in each source database:
- ModelSEED rxn23877 (RXN-3765.n): NADPH + O2 + H+ + Pseudobaptigenin = H2O + NADP + 2',7-Dihydroxy-4',5'-methylenedioxyisoflavone
- ModelSEED rxn23878 (RXN-3765.r): NADPH + O2 + H+ + Pseudobaptigenin = H2O + NADP + 2',7-Dihydroxy-4',5'-methylenedioxyisoflavone
